wnt5b (ZFIN:ZDB-GENE-980526-87)
GO-CAM causal activity model. Organism: Danio rerio.

Annotated activities:
- wnt5b acts causally upstream of or within convergent extension involved in gastrulation [mutant phenotype: PMID 12676324]
- wnt5b acts causally upstream of or within dorsal convergence [mutant phenotype: PMID 20660632]
- wnt5b acts causally upstream of or within regulation of Wnt signaling pathway, calcium modulating pathway [mutant phenotype: PMID 20628572]
- wnt5b acts causally upstream of or within embryonic cranial skeleton morphogenesis [mutant phenotype: PMID 9007236]
- wnt5b acts causally upstream of or within thrombocyte differentiation [mutant phenotype: PMID 22308195]
- wnt5b acts causally upstream of or within somite development [genetic interaction: PMID 20628572]
- wnt5b acts causally upstream of or within ossification [mutant phenotype: PMID 27908786]
- wnt5b acts causally upstream of or within embryonic viscerocranium morphogenesis [mutant phenotype: PMID 25934698]
- wnt5b acts causally upstream of or within endocrine pancreas development [mutant phenotype: PMID 16246260]
- wnt5b acts causally upstream of or within ameboidal-type cell migration [mutant phenotype: PMID 16246260]
- wnt5b acts causally upstream of or within angiogenesis [mutant phenotype: PMID 18798004]
- wnt5b acts causally upstream of or within fin regeneration [mutant phenotype: PMID 19445916]
- wnt5b acts causally upstream of or within cartilage morphogenesis [mutant phenotype: PMID 26459057]
- wnt5b acts causally upstream of or within unidimensional cell growth [mutant phenotype: PMID 12676324]
- wnt5b acts causally upstream of or within neuromast development [mutant phenotype: PMID 22308195]
- wnt5b acts causally upstream of or within lymphangiogenesis [mutant phenotype: PMID 25992545]
- wnt5b acts causally upstream of or within skeletal system development [mutant phenotype: PMID 9598355]
- wnt5b acts causally upstream of or within Wnt signaling pathway, calcium modulating pathway [direct assay: PMID 20660632]
- wnt5b acts causally upstream of or within chondrocyte differentiation [mutant phenotype: PMID 9007254]
- wnt5b acts causally upstream of or within cell migration involved in gastrulation [genetic interaction: PMID 17032765]
- wnt5b acts causally upstream of or within convergent extension involved in axis elongation [mutant phenotype: PMID 20660632]
- wnt5b acts causally upstream of or within endochondral ossification [mutant phenotype: PMID 27908786]
- wnt5b acts causally upstream of or within embryonic body morphogenesis [mutant phenotype: PMID 9598355]
- wnt5b acts causally upstream of or within release of sequestered calcium ion into cytosol [direct assay: PMID 20660632]
- wnt5b acts causally upstream of or within convergent extension [genetic interaction: PMID 17906624]
- wnt5b acts causally upstream of or within otolith development [mutant phenotype: PMID 22308195]
- wnt5b acts causally upstream of or within post-anal tail morphogenesis [mutant phenotype: PMID 9007236]
- wnt5b has signaling receptor binding; input ryk [physical interaction: PMID 20660632]